Pathway: IMP biosynthesis via de novo pathway
Organism: Vibrio cholerae serotype O1 (strain ATCC 39541 / Classical Ogawa 395 / O395)

Class: Purine metabolism

Sub-pathway: 5-amino-1-(5-phospho-D-ribosyl)imidazole from N(2)-formyl-N(1)-(5-phospho-D-ribosyl)glycinamide
Step 2 of 2: Phosphoribosylformylglycinamidine cyclo-ligase, gene purM (VC0395_A1819), UniProt A5F643, EC 6.3.3.1
  2-formamido-N(1)-(5-O-phospho-beta-D-ribosyl)acetamidine + ATP = 5-amino-1-(5-phospho-beta-D-ribosyl)imidazole + ADP + phosphate + H(+) [RHEA:23032]
  Location: Cytoplasm
  Evidence for the pathway: by sequence model

Sub-pathway: 5-amino-1-(5-phospho-D-ribosyl)imidazole-4-carboxamide from 5-amino-1-(5-phospho-D-ribosyl)imidazole-4-carboxylate
Step 2 of 2: Adenylosuccinate lyase, gene purB (VC0395_A0644), UniProt A0A0H3AL67, EC 4.3.2.2
  N(6)-(1,2-dicarboxyethyl)-AMP => fumarate + AMP [RHEA:16853]
  (2S)-2-[5-amino-1-(5-phospho-beta-D-ribosyl)imidazole-4-carboxamido]succinate => 5-amino-1-(5-phospho-beta-D-ribosyl)imidazole-4-carboxamide + fumarate [RHEA:23920]
  (2S)-2-amino-2'-deoxyadenylo-succinate => dZMP + fumarate [RHEA:67636] PMID:33926955
  Function: Catalyzes two reactions in de novo purine nucleotide biosynthesis. Catalyzes the breakdown of 5-aminoimidazole- (N-succinylocarboxamide) ribotide (SAICAR or 2-[5-amino-1-(5-phospho-beta-D-ribosyl)imidazole-4-carboxamido]succinate) to 5-aminoimidazole-4-carboxamide ribotide (AICAR or 5-amino-1-(5-phospho-beta-D-ribosyl)imidazole-4-carboxamide) and fumarate, and of adenylosuccinate (ADS or N(6)-(1,2-dicarboxyethyl)-AMP) to adenosine monophosphate (AMP) and fumarate.
  Function: (Microbial infection) Catalyzes the conversion of 2-amino-2'-deoxyadenylo-succinate to dZMP and fumarate, when the bacterium is infected by a phage that produces the substrate of this reaction, a step in the synthesis of dZTP (2-amino-2'-deoxyadenosine 5'-triphosphate), which is a nucleotide then used by the phage as a DNA polymerase substrate.
  Evidence for the pathway: by similarity

Sub-pathway: 5-formamido-1-(5-phospho-D-ribosyl)imidazole-4-carboxamide from 5-amino-1-(5-phospho-D-ribosyl)imidazole-4-carboxamide (10-formyl THF route)
Step 1 of 1: Bifunctional purine biosynthesis protein PurH, gene purH (VC0395_A2653), UniProt A5F3U8, EC 2.1.2.3, 3.5.4.10
  (6R)-10-formyltetrahydrofolate + 5-amino-1-(5-phospho-beta-D-ribosyl)imidazole-4-carboxamide = 5-formamido-1-(5-phospho-D-ribosyl)imidazole-4-carboxamide + (6S)-5,6,7,8-tetrahydrofolate [RHEA:22192]
  IMP + H2O = 5-formamido-1-(5-phospho-D-ribosyl)imidazole-4-carboxamide [RHEA:18445]
  Evidence for the pathway: by sequence model

Sub-pathway: IMP from 5-formamido-1-(5-phospho-D-ribosyl)imidazole-4-carboxamide
Step 1 of 1: Bifunctional purine biosynthesis protein PurH, gene purH (VC0395_A2653), UniProt A5F3U8, EC 2.1.2.3, 3.5.4.10
  (6R)-10-formyltetrahydrofolate + 5-amino-1-(5-phospho-beta-D-ribosyl)imidazole-4-carboxamide = 5-formamido-1-(5-phospho-D-ribosyl)imidazole-4-carboxamide + (6S)-5,6,7,8-tetrahydrofolate [RHEA:22192]
  IMP + H2O = 5-formamido-1-(5-phospho-D-ribosyl)imidazole-4-carboxamide [RHEA:18445]
  Evidence for the pathway: by sequence model
